Reaction: ATP + Chromate <-> Diphosphate + Adenylylchromate (SABIO-RK)

Homo sapiens: sulfate adenylyltransferase (EC 2.7.7.4), PAPSS1 (O43252). Source: Human 3`-phosphoadenosine 5`-phosphosulfate synthetase (isoform 1, brain): kinetic properties of the adenosine triphosphate sulfurylase and adenosine 5`-phosphosulfate kinase domains (PMID 15065880).
  - Chromate + ATP => Diphosphate + Adenylylchromate; tissue brain; rate law Michaelis-Menten; recombinant; pH 8, 30 °C; Km(Chromate) 5e-05 M, Vmax 7e-05 mol s^-1 g^-1, concentration(ATP) 0.0025 M, concentration(Chromate) 0 to 0.005 M
  - ATP + Chromate => Diphosphate + Adenylylchromate; tissue brain; rate law Michaelis-Menten; recombinant; pH 8, 30 °C; Vmax 7e-05 mol s^-1 g^-1, Km(ATP) 0.0004 M, concentration(ATP) 0 to 0.005 M, concentration(Chromate) 0.0005 M
  - ATP + Chromate => Adenylylchromate + Diphosphate; tissue brain; rate law Michaelis-Menten; recombinant; pH 8, 30 °C; concentration(ATP) 0.0025 M, Vmax 0.0001167 mol s^-1 g^-1, Km(Chromate) 0.00012 M, concentration(Chromate) 0 to 0.005 M
  - ATP + Chromate => Diphosphate + Adenylylchromate; tissue brain; rate law Michaelis-Menten; recombinant; pH 8, 30 °C; Km(ATP) 6e-05 M, Vmax 0.0001167 mol s^-1 g^-1, concentration(ATP) 0 to 0.005 M, concentration(Chromate) 0.0005 M